Organism: Yersinia pestis bv. Antiqua (strain Antiqua)

Sub-pathway: NH(3) and pyruvate from D-alanine
Step 1 of 1: D-amino acid dehydrogenase, gene dadA (YPA_1505), UniProt Q1C7V0, EC 1.4.99.-
  a D-alpha-amino acid + A + H2O = a 2-oxocarboxylate + AH2 + NH4(+) [RHEA:18125]
  Cofactors: FAD
  Function: Oxidative deamination of D-amino acids.

Pathway: D-alanine degradation (amino-acid degradation) in Yersinia pestis bv. Antiqua (strain Antiqua).
